Subunit: PAXIP1
Organism: Homo sapiens

Complexes listed under this subunit:
- TP53BP1, RIF1, PAXIP1 [KEGG-MEDICUS]